MNXR174645: Mg2+-ATPase

Reaction: H(+) (MNXM1) [side 1] + 22:0-18:2-PE (MNXM32625) [side 2] + ADP (MNXM40333) [side 1] + phosphate (MNXM9) [side 1] = 22:0-18:2-PE (MNXM32625) [side 1] + ATP (MNXM3) [side 1] + H2O (WATER) [side 1]
Mass and charge balanced. Transport between compartments.
Compounds:
- H(+) (MNXM1; mnx:PROTON), H, charge 1, SMILES [H+]
- 22:0-18:2-PE (MNXM32625; chebi:191344), C45H86NO8P, charge 0, SMILES CCCCC/C=C\C/C=C\CCCCCCCC(=O)O[C@H](COC(=O)CCCCCCCCCCCCCCCCCCCCC)COP(=O)([O-])OCC[NH3+]
- ADP (MNXM40333; chebi:456216), C10H12N5O10P2, charge -3, SMILES NC1=NC=NC2=C1N=CN2[C@@H]1O[C@H](COP(=O)([O-])OP(=O)([O-])[O-])[C@@H](O)[C@H]1O
- phosphate (MNXM9; chebi:43474), HO4P, charge -2, SMILES [H]OP(=O)([O-])[O-]
- ATP (MNXM3; chebi:30616), C10H12N5O13P3, charge -4, SMILES NC1=NC=NC2=C1N=CN2[C@@H]1O[C@H](COP(=O)([O-])OP(=O)([O-])OP(=O)([O-])[O-])[C@@H](O)[C@H]1O
- H2O (WATER; mnx:WATER), H2O, charge 0, SMILES [H]O[H]
EC numbers: 3.6.3.1 (Transferred entry: 7.6.2.1)

The same reaction in each source database:
- ModelSEED rxn18318 (Mg2+-ATPase; 3.6.3.1-RXN.ce.metaexp.CPD-8390_CPD-8390; ATP phosphohydrolase (phospholipid-flipping); aminophospholipid-transporting ATPase; flippase; phospholipid-translocating ATPase): H2O [inside] + ATP [inside] + 1-22:0-2-18:2-phosphatidylethanolamine [inside] = ADP [inside] + Phosphate [inside] + H+ [inside] + 1-22:0-2-18:2-phosphatidylethanolamine [outside]
